ACC2, acetyl-CoA carboxylase 2 (Arabidopsis thaliana)

Lipid-related gene in the LIPID MAPS Proteome Database (LMP009754). Gene ID 840522. UniProt F4I1L3, B3H4A7.

Synonyms: acetyl-CoA carboxylase 2; F15C21.2; F15C21_2
Summary: acetyl-CoA carboxylase 2 (ACC2)
GO function: ATP binding (IEA); biotin carboxylase activity (IEA)
Domains: ATP-grasp fold, subdomain 2; Biotin carboxylation domain; Carbamoyl-phosphate synthase, large subunit, N-terminal; Carbamoyl-phosphate synthetase large subunit-like, ATP-binding domain; Pre-ATP-grasp domain